# PdxQ regulon

Organism: Cupriavidus taiwanensis
Source: RegPrecise 3
Regulator type: Transcription factor
Size: 2 genes in 1 operons
Method: comparative genomics reconstruction; positions are relative to the first gene's start codon

Regulated operons:
Operon pdxO2-PF01810
  Site: AACTGGCCCAT-(13)-AACTGGACCTT-(4)-TTGTGCCAGTT at -93 (score 14.8)
  pdxO2 (RALTA_B0827): Pyridoxamine 5'-phosphate oxidase-related, FMN-binding
  PF01810 (RALTA_B0826): Lysine-type exporter protein (LYSE/YGGA)

Biological process: Pyridoxine/pyridoxal homeostasis
Effector: Pyridoxal-5-phosphate
Regulator family: GntR/MocR
Regulator locus tag: RALTA_B0828
Regulog: PdxQ - Ralstonia
